glucan 1,4-alpha-glucosidase (EC 3.2.1.3): catalytic mechanism

Glucoamylase (alpha-1,4-D-glucan glucohydrolase) catalyses the removal of beta-D-glucose from the non-reducing ends of starch and other related poly- and oligosaccharides. The enzyme is used widely in industry for the conversion of starch to glucose syrups. The glucose in turn is used in the production of fructose sweeteners, ethanol and light beer.
Reference protein: Glucoamylase, GLAA (P69327) of Aspergillus awamori (Black koji mold)
Reaction: water (CHEBI:15377) + beta-D-glucosyl-(1->4)-alpha-D-mannose (CHEBI:47934) => beta-D-glucose (CHEBI:15903) + alpha-L-mannose (CHEBI:37680)

Mechanism proposal 1 (rating 3 of 3): The general base residue deprotonates water, which attacks the anomeric carbon of the substrate in a nucleophilic substitution. The leaving group deprotonates the general acid residue. To return the enzyme to its active state, it is likely that one or more water molecules shuttle a proton between the acidic and basic residues.
Step 1. 
References: doi:10.1093/protein/3.3.193; Refined structure for the complex of acarbose with glucoamylase from Aspergillus awamori var. X100 to 2.4-A resolution. (PMID:8195212); Structures and mechanisms of glycosyl hydrolases (PMID:8535779); Site-directed mutagenesis at the active site Trp120 of Aspergillus awamori glucoamylase. (PMID:2510150); Kinetic analysis of inhibition of glucoamylase and active site mutants via chemoselective oxime immobilization of acarbose on SPR chip surfaces (PMID:23680647)

Catalytic residues:
- Glu204 (Glu180 in PDB 1agm chain A, CATH 1.50.10.10): activator
- Trp144 (Trp120 in PDB 1agm chain A, CATH 1.50.10.10): transition state stabiliser
- Glu424 (Glu400 in PDB 1agm chain A, CATH 1.50.10.10): activator
- Glu203 (Glu179 in PDB 1agm chain A, CATH 1.50.10.10): proton shuttle (general acid/base)
- Asp200 (Asp176 in PDB 1agm chain A, CATH 1.50.10.10): proton shuttle (general acid/base), transition state stabiliser
